Pathway figure: Pathways involved in the synthesis of nitric oxide and downstream physiological effects
Paper: Cardiovascular Disease, the Nitric Oxide Pathway and Risk of Cognitive Impairment and Dementia. Blossom C. M. Stephan, et al. Curr Cardiol Rep. 2017;19(9):87. PMC5554286, F1

Caption: Pathways involved in the synthesis of nitric oxide and downstream physiological effects. NO 3 nitrate, NO 2 nitrite, NOS nitric oxide synthase. (Modified from Jones AM. Sports Medicine (Auckland, New Zealand). 2014; 44 (Suppl 1):35–45) []
